MNXR152488: UDP-glucose:isoflavone 7-O-beta-D-glucosyltransferase

Reaction: UDP + H(+) + (-)-Medicocarpin = UDP-alpha-D-glucose + (-)-medicarpin
Mass and charge balanced.
EC numbers: 2.4.1.170 (isoflavone 7-O-glucosyltransferase)

The same reaction in each source database:
- KEGG R07740 (UDP-glucose:isoflavone 7-O-beta-D-glucosyltransferase): Medicarpin + UDP-glucose <=> (-)-Medicocarpin + UDP
- MetaCyc RXN-4201: UDP-alpha-D-glucose + (-)-medicarpin => H+ + (-)-medicarpin-3-O-glucoside + UDP
- ModelSEED rxn07554 (UDP-glucose:isoflavone 7-O-beta-D-glucosyltransferase; R07740): UDP-glucose + (-)-Medicarpin = UDP + (-)-Medicocarpin
- ModelSEED rxn23895 (RXN-4201.c): (-)-Medicarpin + UDP-GLUCOSE = UDP + (-)-Medicocarpin
